Signaling pathways of long dsRNAs in the cytoplasm
Effects of Length and Location on the Cellular Response to Double-Stranded RNA. Qiaoqiao Wang, et al. Microbiol Mol Biol Rev. 2004 Sep;68(3):432-452. PMC515255, FIG. 1

Signaling pathways of long dsRNAs in the cytoplasm. The major known pathways of signaling by long cytoplasmic dsRNAs are shown and are discussed in detail in the text. Most long cytoplasmic dsRNAs result from virus infections. Such dsRNAs can bind to and activate PKR and 2′,5′-AS as well as activating the interferon pathway. Activated PKR phosphorylates a number of targets, including the translation factor eIF2α and the IκB protein, leading to translation inhibition and effects on gene expression in the nucleus. Activated 2′,5′-AS leads to activation of RNase L, which degrades mRNAs. As discussed in the text, long dsRNAs can also lead to apoptosis.
